L-methionyl-[protein] (cpd42268) in ModelSEED biochemistry

Consumed in:
- H2O + trdox + L-methionyl-[protein] <=> thioredoxin-dithiol + L-methionyl-(S)-S-oxide-[protein] (rxn48890)
- H2O + trdox + L-methionyl-[protein] <=> thioredoxin-dithiol + L-methionyl-(R)-S-oxide-[protein] (rxn49600)
- NADPH + O2 + H+ + L-methionyl-[protein] <=> H2O + NADP + L-methionyl-S-oxide-[protein] (rxn52752)
- H2O + a_quinone + L-methionyl-[protein] <=> a quinol + L-methionyl-(S)-S-oxide-[protein] (rxn53117)
- H2O + a_quinone + L-methionyl-[protein] <=> a quinol + L-methionyl-(R)-S-oxide-[protein] (rxn53118)
- S-Adenosyl-L-methionine + L-methionyl-[protein] <=> S-Adenosyl-homocysteine + S-methyl-L-methionyl-[protein] (rxn54891)